A compound

Properties
* Formula: C10H19NO10S2
* Exact mass: 377.045
* Mol weight: 377.3886

Classification
* Phytochemical compounds > Amino acid related compounds > Glucosinolates > Glucosinolates derived from valine

Name of this compound: Glucosisymbrin
KEGG compound C17275
Also called: 1-Methyl-2-hydroxyetyl glucosinolate

Cross-references
* PubChem: 96023680
* ChEBI: 81002
* NIKKAJI: J2.806.266D
